Reaction: isovitexin = apigenin
Not balanced or not checked.
Compounds:
- isovitexin (MNXM732874; chebi:58447), C21H19O10, charge -1, SMILES O=C1C=C(C2=CC=C(O)C=C2)OC2=C1C(O)=C([C@@H]1O[C@H](CO)[C@@H](O)[C@H](O)[C@H]1O)C([O-])=C2
- apigenin (MNXM879; chebi:58470), C15H9O5, charge -1, SMILES O=C1C=C(C2=CC=C(O)C=C2)OC2=C1C(O)=CC([O-])=C2

The same reaction in each source database:
- KEGG: Apigenin <=> Isovitexin
- ModelSEED: Apigenin = Isovitexin

Names: R06825

Source identifiers: KEGG R06825, ModelSEED rxn04640
MetaNetX MNXR110570
